superpathway of glycol metabolism and degradation

Organism: Escherichia coli K-12 MG1655
Source: EcoCyc 27.1

Steps:
[ethylene glycol degradation]
1. NAD+ + ethylene glycol <=> H+ + glycolaldehyde + NADH (EC 1.1.1.77; GLYCOLALDREDUCT-RXN)
   enzyme: glycolaldehyde reductase, encoded by fucO (b2799); cofactors: Fe2+; inhibited by Zn2+; Km glycolaldehyde 480 µM, NADH 2.7 µM, ethylene glycol 7000 µM; evidence: experimental, PMID 4306747, 9851711
2. H2O + NAD+ + glycolaldehyde => 2 H+ + NADH + glycolate (EC 1.2.1.21; GLYCOLALD-DEHYDROG-RXN)
   enzyme: glycolaldehyde dehydrogenase, encoded by aldA (b1415); inhibited by Zn2+, glycolaldehyde; Km 1-propanal 240 µM, glycolaldehyde 140 µM, 1-propanal 250 µM, NAD+ 40 µM, NAD+ 280 µM, glycolaldehyde 380 µM; kcat 1-propanal 1.8 /s, glycolaldehyde 18.3333 /s; evidence: experimental, PMID 6336729, 6345530, 3308886, 16731973, 18218709. Note: Kinetic data was also measured by [PMID 16731973].
[glycolate and glyoxylate degradation II]
3. an electron-transfer-related quinone + glycolate [in] => an electron-transfer-related quinol + glyoxylate [in] (EC 1.1.99.14; RXN0-7229; location: inner membrane (sensu Gram-negative Bacteria))
   enzyme: glycolate dehydrogenase, encoded by glcF (b4467) + glcE (b4468) + glcD (b2979); evidence: curator inference, PMID 2689218, 18672901, 17050691, 20937244. Note: This reaction reaction models oxidation of glycolate with quinone as electron acceptor based on the GlcDEF complex's putative membrane association and predicted FAD/iron-sulfur binding domains; it has been added as part of the EcoCyc Whole Cell Model project.
4. acetyl-CoA + H2O + glyoxylate => H+ + (S)-malate + coenzyme A (EC 2.3.3.9; MALSYN-RXN)
   enzyme: malate synthase A, encoded by aceB (b4014); cofactors: Mg2+; inhibited by pyruvate (competitive), oxalate (competitive); Km acetyl-CoA 22 µM, glyoxylate 55 µM; evidence: experimental, PMID 18714089, 2826399
   enzyme: malate synthase G, encoded by glcB (b2976); cofactors: Mg2+; inhibited by oxalate (competitive), glycolate (competitive), pyruvate; Km glyoxylate 21 µM, acetyl-CoA 9 µM; kcat glyoxylate 48.1 /s; evidence: experimental, PMID 4591144, 7925370, 12930982. Note: The Kd for glyoxylate is 600 µM [PMID 12662935].
[glycolate and glyoxylate degradation I]
5. H+ + 2 glyoxylate => (2R)-tartronate semialdehyde + CO2 (EC 4.1.1.47; GLYOCARBOLIG-RXN)
   enzyme: glyoxylate carboligase, encoded by gcl (b0507); cofactors: FAD, thiamine diphosphate, Mg2+; activated by a -SH Compound, K+, ammonium chloride, Na+; inhibited by Hg2+, p-hydroxymercuribenzoate, Cu2+, ubiquinone-0, dithionite; Km glyoxylate 900 µM; evidence: experimental, PMID 13753902, 5328735, 4892366, 4979235, 4914900, 8440684, 1107332, 15958189, 18176558. Note: Initial purification and characterization of the enzyme was done using E. coli Crooke's strain [PMID 13753902, 14257608, 5328735, 4979235, 4914900, 1107332].  5-deazaFAD can substitute for FAD, resulting in nearly identical catalytic efficiency [PMID 1107332].
   follows step 3
6. (2R)-tartronate semialdehyde + NAD(P)H + H+ => NAD(P)+ + D-glycerate (EC 1.1.1.60; TSA-REDUCT-RXN)
   enzyme: tartronate semialdehyde reductase, encoded by garR (b3125); evidence: experimental, PMID 9772162
7. ATP + D-glycerate => H+ + 2-phospho-D-glycerate + ADP (EC 2.7.1.165; GKI-RXN)
   enzyme: glycerate 2-kinase, encoded by garK (b3124); Km D-glycerate 56 µM, ATP 200 µM, D-glycerate 51 µM, ATP 61 µM; kcat ATP 2.5 /s; evidence: experimental, PMID 4887503, 9772162, 25823014, 18675808
   enzyme: glycerate 2-kinase, encoded by glxK (b0514); Km D-glycerate 86 µM, ATP 121 µM, D-glycerate 70 µM, ATP 50 µM; evidence: experimental, PMID 4887503, 25823014, 18675808. Note: The enzyme is specific for the D isomer of glycerate [PMID 4887503].

Genes (11): fucO, aldA, glcF, glcE, glcD, aceB, glcB, gcl, garR, garK, glxK

Identifier: GLYCOL-GLYOXDEG-PWY
Pathway class: Alcohols Degradation
Sub-pathways: glycolate and glyoxylate degradation II; glycolate and glyoxylate degradation I; ethylene glycol degradation
Linked pathways: 2-phospho-D-glycerate -> glycolysis I (from glucose 6-phosphate); (S)-malate -> TCA cycle I (prokaryotic); 3-phospho-D-glycerate -> glycolysis I (from glucose 6-phosphate)

Summary:
Although E. coli encodes the enzymes shown in this pathway by which it can degrade ethylene glycol to 2-phospho-D-glycerate and, thereby, enter central metabolism through glycolysis, wild type cannot metabolize this alcohol at a sufficient rate to support growth. Certain mutant strains with altered patterns of gene expression can grow on ethylene glycol as a total source of carbon and energy.
